ELOVL2 (Homo sapiens): relations recorded in Comparative Toxicogenomics Database
This database curates links between chemicals and genes. Its gene-to-gene pairs are inferred by rule, often only because both genes are linked to the same chemical, so the cited papers may not show a direct effect.

ELOVL2 has its expression controlled by NOG [PMID 27188386]; PPARA [PMID 19710929].
ELOVL2 is affected by (-)-epigallocatechin 3-gallate [PMID 22079256]; 14-Deoxy-11,12-didehydroandrographolide [PMID 22101062]; 17beta-estradiol [PMID 19167446, 19619570, 21185374, 31614463, 35138540]; 17beta-hydroxy-5alpha-androstan-3-one [PMID 29581250]; 2,2',4,4'-Tetrabromodiphenyl ether [PMID 19095052]; 2,3,7,8-tetrachlorodibenzodioxine [PMID 19619570]; 5-aza-2'-deoxycytidine [PMID 21095227]; Arsenic Trioxide [PMID 26705709]; Enterolactone [PMID 19167446]; Resveratrol [PMID 19167446]; afimoxifene [PMID 21233418]; aflatoxin B1 [PMID 27153756, 33354967]; aristolochic acid A [PMID 33212167]; arsenite(3-) [PMID 23974009]; atrazine [PMID 22378314]; belinostat [PMID 26272509, 27188386]; benzo[a]pyrene [PMID 27901495]; bisphenol A [PMID 17912697, 21786754, 25181051, 30903817, 31601247, 32145629 and 2 more]; butyric acid [PMID 34581912]; carbamazepine [PMID 24752500]; chromium(6+) [PMID 30690063]; copper(II) sulfate [PMID 19549813]; coumestrol [PMID 19167446]; cyclosporin A [PMID 19770486, 20106945, 25562108, 27989131]; diclofenac [PMID 24752500].
ELOVL2 is affected by dorsomorphin [PMID 27188386]; doxorubicin [PMID 29803840]; entinostat [PMID 27188386]; estrogen [PMID 21233418]; fulvestrant [PMID 31601247]; lead(0) [PMID 28903495]; methylmercury chloride [PMID 28001369]; methylparaben [PMID 31745603]; nickel sulfate [PMID 22714537]; obeticholic acid [PMID 27939613]; panobinostat [PMID 26272509, 27188386]; paracetamol [PMID 22230336, 33387578]; perfluorononanoic acid [PMID 25812627]; perfluorooctanoic acid [PMID 25812627]; phenylmercury acetate [PMID 27188386]; pirinixic acid [PMID 19710929]; potassium chromate [PMID 22079256, 22714537]; sodium arsenite [PMID 22714537, 29301061]; thapsigargin [PMID 22378314]; trichostatin A [PMID 24935251, 26272509, 27188386]; urethane [PMID 28818685]; valproic acid [PMID 17963808, 21427059, 23179753, 24935251, 25979313, 27188386 and 2 more]; vorinostat [PMID 27188386].